Pathway figure: Manipulate position of expression DNA cassettes strategies for improving Carotenoids production
Paper: Manipulating the position of DNA expression cassettes using location tags fused to dCas9 (Cas9-Lag) to improve metabolic pathway efficiency. Qianwen Xie, et al. Microb Cell Fact. 2020;19:229. PMC7737257, F1

Caption: a Manipulate position of expression DNA cassettes strategies for improving Carotenoids production. b Schematic diagram of the heterologous synthesis pathway for the production of carotenoids. c The Molecular Formula diagram of the various carotenoids
